AGTR1
Organism: Homo sapiens
Protein name: Type-1 angiotensin II receptor

Receptors in cell-cell communication lists:
1. ATP1B1 (Sodium/potassium-transporting ATPase subunit beta-1): listed by Cellinker (via LIANA)
2. CERS6 (Ceramide synthase 6): listed by Cellinker (via LIANA)
3. HRAS (GTPase HRas): listed by OmniPath ligrecextra; most lists have ligand and receptor the other way round; PMID 8753867
4. YWHAQ (14-3-3 protein theta): listed by Cellinker (via LIANA)